MNXR180464: Prephenate Dehyratase

Reaction: CO2 + Chloroplast Phenylpyruvate + H2O = prephenate
Not balanced or not checked.
Compounds:
- CO2 (MNXM13; chebi:16526), CO2, charge 0, SMILES O=C=O
- Chloroplast Phenylpyruvate (MNXM499380; seedM:cpd30003)
- H2O (WATER; mnx:WATER), H2O, charge 0, SMILES [H]O[H]
- prephenate (MNXM737312; chebi:29934), C10H8O6, charge -2, SMILES O=C([O-])C(=O)C[C@]1(C(=O)[O-])C=C[C@@H](O)C=C1
EC numbers: 4.2.1.51 (prephenate dehydratase)

The same reaction in each source database:
- ModelSEED rxn33962 (Prephenate Dehyratase; JM_Cre_309): Prephenate = H2O + CO2 + Chloroplast Phenylpyruvate
